Target: hsa-miR-372-3p
Organism: Homo sapiens
Identifier: MIMAT0000724

Regulation collected from pathway and interaction resources:
1. TWIST1 (Twist-related protein 1) induces transcription of hsa-miR-372-3p [TransmiR; PMID 20154725, 26196741]
2. CTNNB1 (Catenin beta-1) induces transcription of hsa-miR-372-3p [TransmiR; PMID 22020335]
3. HIF1A (Hypoxia-inducible factor 1-alpha) induces transcription of hsa-miR-372-3p [TransmiR; PMID 20154725]
4. LEF1 (Lymphoid enhancer-binding factor 1) induces transcription of hsa-miR-372-3p [TransmiR; PMID 22020335]
5. MYC (Myc proto-oncogene protein) induces transcription of hsa-miR-372-3p [TransmiR; PMID 21059911]
6. YY1 (Transcriptional repressor protein YY1) represses transcription of hsa-miR-372-3p [TransmiR; PMID 24991827]